Curated chemical-gene interactions, Comparative Toxicogenomics Database
Organism: Sus scrofa

Effects on cell and tissue processes:
- [deoxynivalenol affects fatty acid metabolic process] which affects the abundance of the compound, in Jejunum, Enterocytes, Cell Line (PMID 37257635)

Compound: Linolenic Acids (MeSH D008042)
